MNXR198666: alpha-1,2-colitosyltransferase

Reaction: GDP + alpha-L-colitosyl-(1->2)-beta-D-galactosyl-(1->3)-N-acetyl-D-glucosamine + H(+) = beta-D-galactosyl-(1->3)-N-acetyl-D-glucosamine + GDP-beta-L-colitose
Mass and charge balanced.
EC numbers: 2.4.1.341 (alpha-1,2-colitosyltransferase)

The same reaction in each source database:
- Rhea 49412: GDP-beta-L-colitose + beta-D-galactosyl-(1->3)-N-acetyl-D-glucosamine = alpha-L-colitosyl-(1->2)-beta-D-galactosyl-(1->3)-N-acetyl-D-glucosamine + GDP + H(+)
